GMP biosynthesis in Psychrobacter arcticus (strain DSM 17307 / VKM B-2377 / 273-4)

Class: Purine metabolism

Sub-pathway: GMP from XMP (L-Gln route)
Step 1 of 1: GMP synthase [glutamine-hydrolyzing], gene guaA (Psyc_0009), UniProt Q4FVS5, EC 6.3.5.2
  XMP + L-glutamine + ATP + H2O = GMP + L-glutamate + AMP + diphosphate + 2 H(+) [RHEA:11680]
  Evidence for the pathway: by sequence model
